Regulon: NrdR regulon
Species: Bryantella formatexigens DSM 14469
Database: RegPrecise 3
Biological process: Deoxyribonucleotide biosynthesis
Effector: Deoxyribonucleotides
Regulator family: NrdR
Regulator locus tag: BRYFOR_01363
Regulog: NrdR - Clostridia-3
Regulator type: Transcription factor
Regulation mode: repressor
Size: 1 genes in 1 operons
Method: comparative genomics reconstruction; positions are relative to the first gene's start codon

Regulated operons:
- nrdD2. Sites: ATACTCTATTTAGTAC at -142 (score 4.4); ACACTATATATTGATG at -110 (score 4.8). Genes: nrdD2 (BRYFOR_03555): Oxygen-sensitive ribonucleoside-triphosphate reductase (EC 1.17.4.2).
